Recent Advances of WEE1 Inhibitors and Statins in Cancers With p53 Mutations
Recent Advances of WEE1 Inhibitors and Statins in Cancers With p53 Mutations. Xiangbing Meng, et al. Front Med (Lausanne). 2021;8:737951. PMC8520942, F1

Therapeutic strategies targeting Wee1 and the mevalonate pathway in cancer with p53 mutations. The therapeutic strategies targeting mutp53 in cancer include targeting mutp53 directly or indirectly. The indirect strategies include inhibition of the critical downstream pathways of mutp53 and the direct strategies include inducing mutp53 degradation. (A) Wee1 inhibitor induces replication catastrophe and mitotic catastrophe in cancer cells with p53 mutations. (B) Statins inhibit mevalonate pathway and promote degradation of mutp53 and induce ferroptosis. Mevalonate-5-phosphate (MVP) promotes mutp53 stabilization by increasing the interaction between mutp53 and KSP40/DNAJA1 and inhibiting CHIP-mediated ubiquitination and proteasomal degradation of mutp53. Inhibition of the mevalonate pathway with statins represents a novel therapeutic strategy of targeting cancers with mutp53 by inducing mutp53 degradation, inhibiting prenylation of oncogenes and cholesterol synthesis, as well as inducing ferroptosis by inhibiting the biosynthesis of GPX4 and CoQ10.

Automatic matches of the figure's words to Homo sapiens gene names (unchecked): WEE1, CDK1, CDK2, MT-TA, GPX4, DNAJA1, MVP
